RHEA:69787: (2-aminophenyl)succinate + succinyl-CoA = 3-(2-aminophenyl)succinyl-CoA + succinate

Left side:
- (2-aminophenyl)succinate: CHEBI:188439; formula C10H9NO4, charge -2; SMILES Nc1ccccc1C(CC(=O)[O-])C(=O)[O-]
- succinyl-CoA [succinyl-CoA(5−)]: CHEBI:57292; formula C25H35N7O19P3S, charge -5; SMILES CC(C)(COP(=O)([O-])OP(=O)([O-])OC[C@H]1O[C@@H](n2cnc3c(N)ncnc32)[C@H](O)[C@@H]1OP(=O)([O-])[O-])[C@@H](O)C(=O)NCCC(=O)NCCSC(=O)CCC(=O)[O-]
Right side:
- 3-(2-aminophenyl)succinyl-CoA [3-(2-aminophenyl)succinyl-CoA(5−)]: CHEBI:188440; formula C31H40N8O19P3S, charge -5; SMILES CC(C)(COP(=O)([O-])OP(=O)([O-])OC[C@H]1O[C@@H](n2cnc3c(N)ncnc32)[C@H](O)[C@@H]1OP(=O)([O-])[O-])[C@@H](O)C(=O)NCCC(=O)NCCSC(=O)CC(C(=O)[O-])c1ccccc1N
- succinate [succinate(2−)]: CHEBI:30031; formula C4H4O4, charge -2; SMILES O=C([O-])CCC(=O)[O-]
Reaction SMILES (left to right): NC1=C(C(CC(=O)[O-])C(=O)[O-])C=CC=C1.CC(C)(COP(=O)([O-])OP(=O)([O-])OC[C@H]1O[C@@H](N2C=NC3=C2N=CN=C3N)[C@H](O)[C@@H]1OP(=O)([O-])[O-])[C@@H](O)C(=O)NCCC(=O)NCCSC(=O)CCC(=O)[O-]>>CC(C)(COP(=O)([O-])OP(=O)([O-])OC[C@H]1O[C@@H](N2C=NC3=C2N=CN=C3N)[C@H](O)[C@@H]1OP(=O)([O-])[O-])[C@@H](O)C(=O)NCCC(=O)NCCSC(=O)CC(C(=O)[O-])C1=C(N)C=CC=C1.O=C([O-])CCC(=O)[O-]
Status: approved, chemically balanced.

Enzymes curated in Swiss-Prot (1 proteins, 1 organisms):
- Aromatoleum aromaticum (strain DSM 19018 / LMG 30748 / EbN1) (Azoarcus sp. (strain EbN1)): iaaL, Phenylsuccinyl-CoA transferase (Q5P5Z3; curator inference; PMID:27102732)

Literature: PMID:27102732
